EC 3.5.1.5: urease (BRENDA) (part 2 of 10)
Reaction: Urea + H2O = CO2 + 2 NH3
Inhibitors (-) in Canavalia ensiformis: 5-[hydroxy(phenyl)methyl]-4-(4-nitrophenyl)-2,4-dihydro-3H-1,2,4-triazole-3-thione [Akhtar 2010]; [5-[(4-methylphenyl)amino]-1,3,4-oxadiazol-2-yl](phenyl)methanol [Akhtar 2010]; [5-[(4-nitrophenyl)amino]-1,3,4-oxadiazol-2-yl](phenyl)methanol [Akhtar 2010]; dehydroascorbic acid (inhibitory action of dehydroascorbic acid is revealed in the presence of Fe3+ ions and found to be primarily mediated by H2O2. The resulting inhibition by dehydroascorbic acid -Fe3+ consists of enzyme thiol oxidation and its effectiveness grew with increasing pH) [Krajewska 2011]; L-ascorbic acid (in an unbuffered system L-ascorbic acid inactivates urease in a biphasic manner by denaturation brought about by ascorbic acid-lowered pH. In a buffered system neither ascorbic acid nor dehydroascorbic acid themselves are inhibitors of urease) [Krajewska 2011]; methyl 2-amino-4,5,6,7,8,9-hexahydrocycloocta[b]thiophene-3-carboxylate [Khan 2010a]; methyl 2-amino-4,5,6,7-tetrahydro-1-benzothiophene-3-carboxylate [Khan 2010a]; methyl 2-amino-4-methylthiophene-3-carboxylate [Khan 2010a]; methyl 2-amino-5,6,7,8-tetrahydro-4H-cyclohepta[b]thiophene-3-carboxylate [Khan 2010a]; methyl 2-amino-5,6-dihydro-4H-cyclopenta[b]thiophene-3-carboxylate [Khan 2010a]; methyl 2-[(methoxycarbonyl)amino]-4,5,6,7-tetrahydro-1-benzothiophene-3-carboxylate [Khan 2010a]; methyl 2-[bis(chlorocarbonyl)amino]-4,5,6,7-tetrahydro-1-benzothiophene-3-carboxylate [Khan 2010a]; methyl 2-[[(chloromethoxy)carbonyl]amino]-4,5,6,7-tetrahydro-1-benzothiophene-3-carboxylate [Khan 2010a]; methyl 2-[[(chloromethoxy)carbonyl]amino]-5,6,7,8-tetrahydro-4H-cyclohepta[b]thiophene-3-carboxylate [Khan 2010a]; methyl 2-[[(dichloromethoxy)carbonyl]amino]-4,5,6,7-tetrahydro-1-benzothiophene-3-carboxylate [Khan 2010a]; methyl 2-[[(methylsulfanyl)carbonothioyl]amino]-4,5,6,7-tetrahydro-1-benzothiophene-3-carboxylate [Khan 2010a]; citrate buffer [Mangaldas 2010]; (aminomethyl)phosphonic acid [Berlicki 2012]; methyl[(methylamino)methyl]phosphinic acid [Berlicki 2012]; [(acetylamino)methyl]methylphosphinic acid [Berlicki 2012]; [(benzylamino)methyl]methylphosphinic acid [Berlicki 2012]; [(dimethylamino)methyl]methylphosphinic acid [Berlicki 2012]; [(dimethylamino)methyl]phosphonic acid [Berlicki 2012]; [(methylamino)methyl]phosphonic acid [Berlicki 2012]; 4-(2,3-dimethylphenyl)-5-phenyl-2,4-dihydro-3H-1,2,4-triazole-3-thione [Khan 2010b]; 4-(2,4-dimethylphenyl)-5-(3-nitrophenyl)-2,4-dihydro-3H-1,2,4-triazole-3-thione [Khan 2010b]
Inhibitors (-) in Canavalia ensiformis: 5-(2-chlorophenyl)-N-(2,6-dimethylphenyl)-1,3,4-thiadiazol-2-amine [Khan 2010b]; 5-(3-chlorophenyl)-4-(2,4-dimethylphenyl)-2,4-dihydro-3H-1,2,4-triazole-3-thione [Khan 2010b]; 5-(3-chlorophenyl)-4-(2,6-dimethylphenyl)-2,4-dihydro-3H-1,2,4-triazole-3-thione [Khan 2010b]; 5-(4-chlorophenyl)-4-(2,4-dimethylphenyl)-2,4-dihydro-3H-1,2,4-triazole-3-thione [Khan 2010b]; 5-(4-chlorophenyl)-N-(2,3-dimethylphenyl)-1,3,4-thiadiazol-2-amine [Khan 2010b]; 5-(4-chlorophenyl)-N-(2,6-dimethylphenyl)-1,3,4-thiadiazol-2-amine [Khan 2010b]; N-(2,3-dimethylphenyl)-5-phenyl-1,3,4-thiadiazol-2-amine [Khan 2010b]; N-(2,4-dimethylphenyl)-5-(3-nitrophenyl)-1,3,4-thiadiazol-2-amine [Khan 2010b]; (E)-1-((E)-3-phenylallylidene)thiosemicarbazide [Aslam 2011]; (E)-1-(2-chlorobenzylidene)thiosemicarbazide [Aslam 2011]; (E)-1-(3,4,5-trimethoxybenzylidene)thiosemicarbazide [Aslam 2011]; (E)-1-(3-bromobenzylidene)thiosemicarbazide [Aslam 2011]; (E)-1-(3-chlorobenzylidene)thiosemicarbazide [Aslam 2011]; (E)-1-(3-methoxybenzylidene)thiosemicarbazide [Aslam 2011]; (E)-1-(3-nitrobenzylidene)thiosemicarbazide (competitive mechanism of inhibition) [Aslam 2011]; (E)-1-(4-(N,N-dimethylamino)benzylidene)thiosemicarbazide [Aslam 2011]; (E)-1-(4-bromobenzylidene)thiosemicarbazide [Aslam 2011]; (E)-1-(4-chlorobenzylidene)thiosemicarbazide [Aslam 2011]; (E)-1-(4-methoxybenzylidene)thiosemicarbazide [Aslam 2011]; (E)-1-(4-nitrobenzylidene)thiosemicarbazide [Aslam 2011]; (E)-2-((E)-but-2-enylidene)hydrazinecarbothioamide [Aslam 2011]; (E)-2-(2,3-dihydroxybenzylidene)hydrazinecarbothioamide [Aslam 2011]; (E)-2-(2-(benzyloxy)benzylidene)hydrazinecarbothioamide [Aslam 2011]; (E)-2-(3-(benzyloxy)-4-methoxybenzylidene)hydrazinecarbothioamide [Aslam 2011]; (E)-2-(4-hydroxy-3,5-dimethoxybenzylidene)hydrazinecarbothioamide [Aslam 2011]; (E)-2-(4-hydroxybenzylidene)hydrazinecarbothioamide [Aslam 2011]; 4-hydroxy-3-[(2E)-1-(4-hydroxy-2-oxo-4a,8a-dihydro-2H-chromen-3-yl)-3-phenylprop-2-en-1-yl]-2H-chromen-2-one (competitive inhibition) [Lodhi 2014]; 4-hydroxy-3-[(2E)-1-(4-hydroxy-2-oxo-4a,8a-dihydro-2H-chromen-3-yl)but-2-en-1-yl]-2H-chromen-2-one (competitive inhibition) [Lodhi 2014]; 4-hydroxy-3-[(4-hydroxy-2-oxo-4a,8a-dihydro-2H-chromen-3-yl)(1H-indol-3-yl)methyl]-2H-chromen-2-one (competitive inhibition) [Lodhi 2014]; 4-hydroxy-3-[(4-hydroxy-2-oxo-4a,8a-dihydro-2H-chromen-3-yl)(1H-pyrrol-3-yl)methyl]-2H-chromen-2-one (competitive inhibition) [Lodhi 2014]; 4-hydroxy-3-[(4-hydroxy-2-oxo-4a,8a-dihydro-2H-chromen-3-yl)(3-methoxyphenyl)methyl]-2H-chromen-2-one (competitive inhibition) [Lodhi 2014]
Inhibitors (-) in Canavalia ensiformis: 4-hydroxy-3-[(4-hydroxy-2-oxo-4a,8a-dihydro-2H-chromen-3-yl)(pyridin-4-yl)methyl]-2H-chromen-2-one (competitive inhibition) [Lodhi 2014]; 4-hydroxy-3-[(4-hydroxy-2-oxo-4a,8a-dihydro-2H-chromen-3-yl)methyl]-2H-chromen-2-one (competitive inhibition) [Lodhi 2014]; 4-hydroxy-3-[1-(4-hydroxy-2-oxo-4a,8a-dihydro-2H-chromen-3-yl)ethyl]-2H-chromen-2-one (competitive inhibition) [Lodhi 2014]; 4-hydroxy-3-[1-(4-hydroxy-2-oxo-4a,8a-dihydro-2H-chromen-3-yl)pentyl]-2H-chromen-2-one (competitive inhibition) [Lodhi 2014]; Acetohydroxamic acid (time course of enzyme inhibition, overview) [Lodhi 2014]; potent urease inhibitory activity of biscoumarins, mechanisms of inhibition using the nickel containing active sites of the enzyme, overview. The compounds competitively inhibit Jack bean urease through interactionwith the nickel metallocentre, as deduced from Michaelis-Menten kinetics, UV-visible absorbance spectroscopic, and molecular docking simulation studies [Lodhi 2014]; ethyl 4-(3-benzoylthioureido) benzoate [Saeed 2014]; ethyl 4-[3-(2,4-dichlorobenzoyl)thioureido]benzoate [Saeed 2014]; ethyl 4-[3-(2-bromobenzoyl)thioureido]benzoate [Saeed 2014]; ethyl 4-[3-(2-fluorobenzoyl)thioureido]benzoate [Saeed 2014]; ethyl 4-[3-(3,4-dimethoxybenzoyl)thioureido]benzoate [Saeed 2014]; ethyl 4-[3-(3-chlorobenzoyl)thioureido]benzoate [Saeed 2014]; ethyl 4-[3-(3-methoxybenzoyl)thioureido]benzoate [Saeed 2014]; ethyl 4-[3-(3-methylbenzoyl)thioureido]benzoate [Saeed 2014]; ethyl 4-[3-(4-methoxybenzoyl)thioureido]benzoate [Saeed 2014]; ethyl 4-[3-(4-methylbenzoyl)thioureido]benzoate [Saeed 2014]; design, synthesis, molecular docking studies and in vitro screening of ethyl 4-(3-benzoylthioureido) benzoates as urease inhibitors, docking study and binding mode analysis, overview. No inhibition by n-propyl gallate and 2-tert-butyl-4-hydroxyanisole. Structure-activity relationship analysis suggests that the urease activity of a particular molecule is apparently governed by the substitution present at aromatic residues [Saeed 2014]; Thiourea (halogenated substituted thiourea derivatives are slightly less active than methoxy substituted compounds) [Saeed 2014]; 1,3-bis(3-chlorophenyl)thiourea [Khan 2014b]; 1-(2,4-difluorophenyl)-3-phenylthiourea [Khan 2014b]; 1-(2,5-dimethoxyphenyl)-3-phenylthiourea [Khan 2014b]; 1-(2-chlorophenyl)-3-(3-chlorophenyl)thiourea [Khan 2014b]; 1-(2-chloropyridin-3-yl)-3-phenylthiourea [Khan 2014b]; 1-(3,5-dichloropyridin-2-yl)-3-phenylthiourea [Khan 2014b]
Inhibitors (-) in Canavalia ensiformis: 1-(3-bromophenyl)-3-phenylthiourea [Khan 2014b]; 1-(3-chlorophenyl)-3-(2,3-dichlorophenyl)thiourea [Khan 2014b]; 1-(3-chlorophenyl)-3-(2,4-dichlorophenyl)thiourea [Khan 2014b]; 1-(3-chlorophenyl)-3-(2,4-dimethylphenyl)thiourea [Khan 2014b]; 1-(3-chlorophenyl)-3-(2,5-dimethylphenyl)thiourea [Khan 2014b]; 1-(3-chlorophenyl)-3-(2,6-dichlorophenyl)thiourea [Khan 2014b]; 1-(3-chlorophenyl)-3-(2,6-dimethylphenyl)thiourea [Khan 2014b]; 1-(3-chlorophenyl)-3-(2-chloropyridin-3-yl)thiourea [Khan 2014b]; 1-(3-chlorophenyl)-3-(2-methoxyphenyl)thiourea [Khan 2014b]; 1-(3-chlorophenyl)-3-(3,4-dichlorophenyl)thiourea [Khan 2014b]; 1-(3-chlorophenyl)-3-(3,4-difluorophenyl)thiourea [Khan 2014b]; 1-(3-chlorophenyl)-3-(3-methoxyphenyl)thiourea [Khan 2014b]; 1-(3-chlorophenyl)-3-(3-methylpyridin-2-yl)thiourea [Khan 2014b]; 1-(3-chlorophenyl)-3-(4-chlorophenyl)thiourea [Khan 2014b]; 1-(3-chlorophenyl)-3-(4-fluorophenyl)thiourea [Khan 2014b]; 1-(3-chlorophenyl)-3-(4-methoxyphenyl)thiourea [Khan 2014b]; 1-(3-chlorophenyl)-3-(m-tolyl)thiourea [Khan 2014b]; 1-(3-chlorophenyl)-3-(o-tolyl)thiourea [Khan 2014b]; 1-(3-chlorophenyl)-3-(p-tolyl)thiourea [Khan 2014b]; 1-(3-chlorophenyl)-3-(pyridin-3-yl)thiourea [Khan 2014b]; 1-(3-chlorophenyl)-3-(pyridin-3-ylmethyl)thiourea [Khan 2014b]; 1-(3-chlorophenyl)-3-(pyridin-4-ylmethyl)thiourea [Khan 2014b]; 1-(3-methylpyridin-2-yl)-3-phenylthiourea [Khan 2014b]; 1-(4-bromophenyl)-3-phenylthiourea [Khan 2014b]; 1-(5-bromo-6-methylpyridin-2-yl)-3-phenylthiourea [Khan 2014b]; 1-(5-chloro-2-methylphenyl)-3-(3-chlorophenyl)thiourea [Khan 2014b]; 1-(furan-2-ylmethyl)-3-phenylthiourea [Khan 2014b]; 1-phenyl-3-(pyridin-2-yl)thiourea [Khan 2014b]; 1-phenyl-3-(pyridin-3-yl)thiourea [Khan 2014b]; 1-phenyl-3-(pyridin-3-ylmethyl)thiourea [Khan 2014b]; 1-phenyl-3-(pyridin-4-yl)thiourea [Khan 2014b]; 1-phenyl-3-(pyridin-4-ylmethyl)thiourea [Khan 2014b]; synthesis and in vitro urease inhibitory activity of N,N'-disubstituted thioureas, overview. no inhibition by 24 and 36 [Khan 2014b]; N-(3-chlorophenyl)-N'-(4-methoxyphenyl)thiourea [Khan 2014b]; Thiourea (competitive inhibition) [Khan 2014b]; 4-(2,4-dichlorophenyl)-6-(9-methyl-9H-carbazol-3-yl)-pyrimidin-2-amine [Adsul 2013]; 4-(2,4-difluorophenyl)-6-(9-methyl-9H-carbazol-3-yl)-pyrimidin-2-amine [Adsul 2013]; 4-(2,5-dichlorophenyl)-6-(9-methyl-9H-carbazol-3-yl)-pyrimidin-2-amine [Adsul 2013]; 4-(3,4-dichlorophenyl)-6-(9-methyl-9H-carbazol-3-yl)-pyrimidin-2-amine [Adsul 2013]
Inhibitors (-) in Canavalia ensiformis: 4-(3,4-difluorophenyl)-6-(9-methyl-9H-carbazol-3-yl)-pyrimidin-2-amine [Adsul 2013]; 4-(3,4-dimethoxyphenyl)-6-(9-methyl-9H-carbazol-3-yl)-pyrimidin-2-amine [Adsul 2013]; 4-(3-aminophenyl)-6-(9-methyl-9H-carbazol-3-yl)-pyrimidin-2-amine [Adsul 2013]; 4-(4-bromophenyl)-6-(9-methyl-9H-carbazol-3-yl)-pyrimidin-2-amine [Adsul 2013]; 4-(4-chlorophenyl)-6-(9-methyl-9H-carbazol-3-yl)-pyrimidin-2-amine [Adsul 2013]; 4-(4-fluorophenyl)-6-(9-methyl-9H-carbazol-3-yl)-pyrimidin-2-amine [Adsul 2013]; 4-(4-methoxyphenyl)-6-(9-methyl-9H-carbazol-3-yl)-pyrimidin-2-amine [Adsul 2013]; 4-(9-methyl-9H-carbazol-3-yl)-6-(2,4,6-trimethoxyphenyl)-pyrimidin-2-amine [Adsul 2013]; 4-(9-methyl-9H-carbazol-3-yl)-6-(4-nitrophenyl)-pyrimidin-2-amine [Adsul 2013]; 4-(9-methyl-9H-carbazol-3-yl)-6-(pyridin-2-yl)-pyrimidin-2-amine [Adsul 2013]; 4-(9-methyl-9H-carbazol-3-yl)-6-(thiophen-2-yl)-pyrimidin-2-amine [Adsul 2013]; 4-(9-methyl-9H-carbazol-3-yl)-6-phenylpyrimidin-2-amine [Adsul 2013]; a series of carbazole substituted aminopyrimidines are synthesized and screened for their in vitro urease inhibition and antimicrobial activity, overview [Adsul 2013]; Boric acid (competitive inhibition, which is a reversible reaction with residual activity at lower than 0.25 mM boric acid, maximal inhibition at pH 7.0-9.0 and 30°C. Boric acid binds to the active site of the enzyme) [Du 2012]; 3-[(2-acetylanilino)methylidene]-8-methyl-2H-pyrido[1,2-a]-pyrimidine-2,4-dione (54% inhibition at 0.01 mM) [Rauf 2012]; 3-[(2-fluoroanilino)methylidene]-8-methyl-2H-pyrido[1,2-a]-pyrimidine-2,4-dione (44% inhibition at 0.01 mM) [Rauf 2012]; 3-[(3-acetylanilino)methylidene]-8-methyl-2H-pyrido[1,2-a]-pyrimidine-2,4-dione (28% inhibition at 0.01 mM) [Rauf 2012]; 3-[(3-fluoroanilino)methylidene]-8-methyl-2H-pyrido[1,2-a]-pyrimidine-2,4-dione (3% inhibition at 0.01 mM) [Rauf 2012]; 3-[(4-acetylanilino)methylidene]-8-methyl-2H-pyrido[1,2-a]pyrimidine-2,4-dione (5% inhibition at 0.01 mM) [Rauf 2012]; 3-[(4-fluoroanilino)methylidene]-8-methyl-2H-pyrido[1,2-a]pyrimidine-2,4-dione (21% inhibition at 0.01 mM) [Rauf 2012]; 3-[(mesitylamino)methylidene]-8-methyl-2H-pyrido[1,2-a]pyrimidine-2,4-dione [Rauf 2012]; 4-bromo-N'-[[8-methyl-2,4-dioxo-2H-pyrido[1,2-a]pyrimidin-3(4H)-ylidene]methyl]benzohydrazide (23% inhibition at 0.01 mM) [Rauf 2012]; 4-chloro-N'-[[8-methyl-2,4-dioxo-2H-pyrido[1,2-a]pyrimidin-3(4H)-ylidene]methyl]benzohydrazide (14% inhibition at 0.01 mM) [Rauf 2012]; 4-hydroxy-N'-[[8-methyl-2,4-dioxo-2H-pyrido[1,2-a]pyrimidin-3(4H)-ylidene]methyl]benzohydrazide (22% inhibition at 0.01 mM) [Rauf 2012]
Inhibitors (-) in Canavalia ensiformis: 4-nitro-N'-[[8-methyl-2,4-dioxo-2H-pyrido[1,2-a]pyrimidin-3(4H)-ylidene]methyl] benzohydrazide (60% inhibition at 0.01 mM) [Rauf 2012]; 8-methyl-2H-pyrido[1,2-a]pyrimidine-2,4(3H)-dione (26% inhibition at 0.01 mM) [Rauf 2012]; 8-methyl-3-[(2-sulfanylanilino)methylidene]-2H-pyrido[1,2-a]pyrimidine-2,4-dione (73% inhibition at 0.01 mM) [Rauf 2012]; 8-methyl-3-[[(4-methyl-2-pyridinyl)amino]methylidene]-2Hpyrido[1,2-]pyrimidine-2,4-dione (20% inhibition at 0.01 mM) [Rauf 2012]; 8-methyl-3-[[(5-methyl-2-pyridinyl)amino] methylidene]-2H-pyrido[1,2-]pyrimidine-2,4-dione (48% inhibition at 0.01 mM) [Rauf 2012]; 8-methyl-3-[[(5-nitro-2-pyridinyl)amino] methylidene]-2H-pyrido[1,2-a]pyrimidine-2,4-dione (36% inhibition at 0.01 mM) [Rauf 2012]; synthesis, characterization, and urease inhibition of 5-substituted-8-methyl-2H-pyrido[1,2-a]pyrimidine-2,4(3H)-diones, anilines, amino pyridines and hydrazides derivatives, detailed overview. No inhibition by 5 [Rauf 2012]; N'-[[8-methyl-2,4-dioxo-2H-pyrido[1,2-a]pyrimidin-3(4H)-ylidene]methyl]-benzo-hydrazide (13% inhibition at 0.01 mM) [Rauf 2012]; Thiourea (21% inhibition at 0.01 mM) [Rauf 2012]; (+)-costunolide (0.5 mM, 30°C, pH 6.8, 56.5% inhibition) [Rehman 2019]; (2R,3S)-2-(3,4-dihydroxyphenyl)-3,4-dihydro-2H-1-benzopyran-3,5,7-triol (0.5 mM, 30°C, pH 6.8, 81.5% inhibition) [Rehman 2019]; 10-hydroxyaloin A (0.5 mM, 30°C, pH 6.8, 46.9% inhibition) [Rehman 2019]; 4-(methoxymethyl)-5-methylbenzene-1,3-diol (0.5 mM, 30°C, pH 6.8, 91.5% inhibition) [Rehman 2019]; 6'-O-coumaroylaloesin (0.5 mM, 30°C, pH 6.8, 91.3% inhibition) [Rehman 2019]; 7-hydroxy-4-methoxy-5-methyl-2H-1-benzopyran-2-one [Rehman 2019]; 7-methoxy-6'-O-coumaroylaloesin (0.5 mM, 30°C, pH 6.8, 93.5% inhibition) [Rehman 2019]; aloe emodin (0.5 mM, 30°C, pH 6.8, 83.5% inhibition) [Rehman 2019]; aloe emodin 11-O-alpha-D-rhamnopyranoside (0.5 mM, 30°C, pH 6.8, 53.6% inhibition) [Rehman 2019]; aloinoside B (0.5 mM, 30°C, pH 6.8, 45.7% inhibition) [Rehman 2019]; emodin (0.5 mM, 30°C, pH 6.8, 46.9% inhibition) [Rehman 2019]; feralolide (0.5 mM, 30°C, pH 6.8, 88.7% inhibition) [Rehman 2019]; feroxidin (0.5 mM, 30°C, pH 6.8, 91.3% inhibition) [Rehman 2019]; lyciumaside (0.5 mM, 30°C, pH 6.8, 83.5% inhibition) [Rehman 2019]; natural urease inhibitors from Aloe vera resin and Lycium shawii are isolated from the methanol extracts [Rehman 2019]; Thiourea (0.5 mM, 30°C, pH 6.8, 98.0% inhibition) [Rehman 2019]; 2-[4-(2-methylpropyl)phenyl]-N-[(2,4,6-trimethylphenyl)carbamothioyl]propanamide [Abdul Fattah 2018]
Inhibitors (-) in Canavalia ensiformis: 2-[4-(2-methylpropyl)phenyl]-N-[(3-nitrophenyl)carbamothioyl]propanamide [Abdul Fattah 2018]; 2-[4-(2-methylpropyl)phenyl]-N-[(4-sulfamoylphenyl)carbamothioyl]propanamide [Abdul Fattah 2018]; N-(benzylcarbamothioyl)-2-[4-(2-methylpropyl)phenyl]propanamide [Abdul Fattah 2018]; N-[(2,3-dichlorophenyl)carbamothioyl]-2-[4-(2-methylpropyl)phenyl]propanamide [Abdul Fattah 2018]; N-[(2,4-dinitrophenyl)carbamothioyl]-2-[4-(2-methylpropyl)phenyl]propanamide [Abdul Fattah 2018]; N-[(3,5-dinitrophenyl)carbamothioyl]-2-[4-(2-methylpropyl)phenyl]propanamide [Abdul Fattah 2018]; N-[(4-bromophenyl)carbamothioyl]-2-[4-(2-methylpropyl)phenyl]propanamide [Abdul Fattah 2018]; N-[(4-chlorophenyl)carbamothioyl]-2-[4-(2-methylpropyl)phenyl]propanamide [Abdul Fattah 2018]; N-[(4-methoxyphenyl)carbamothioyl]-2-[4-(2-methylpropyl)phenyl]propanamide [Abdul Fattah 2018]; catechol (irreversibly inactivates the enzyme with a complex radical-based autocatalytic multistep mechanism) [Mazzei 2017]; silver nanoparticles [Ponnuvel 2015]
Ki in Canavalia ensiformis: 0.000025 mM for 1-cyclohexyl-3,3-dimethyl-1-(1-methylethyl)selenourea [Sivapriya 2007]; 0.000094 mM for 1,1-dimethyl-3-[(1S)-1-naphthalen-1-ylethyl]selenourea [Sivapriya 2007]; 0.000124 mM for 3-dodecyl-1,1-dimethylthiourea [Sivapriya 2007]; 0.000135 mM for 3-(4-bromobenzyl)-1,1-dimethylselenourea [Sivapriya 2007]; 0.000255 mM for 3-(4-bromophenyl)-1,1-dimethylthiourea [Sivapriya 2007]; 0.00045 mM for tetrachloro-p-benzoquinone [Kot 2006a]; 0.0024 mM for tetrachloro-o-benzoquinone [Kot 2006a]; 7 mM for N-ethylmaleimide (Ki(fast), pH 6.4) [Kot 2008]; 7.5 mM for N-ethylmaleimide (Ki(slow), pH 6.4) [Kot 2008]; 0.0037 mM for [(dimethylamino)methyl]methylphosphinic acid (pH 7.0, 37°C) [Berlicki 2012]; 0.021 mM for [(dimethylamino)methyl]phosphonic acid (pH 7.0, 37°C) [Berlicki 2012]; 0.204 mM for [(methylamino)methyl]phosphonic acid (pH 7.0, 37°C) [Berlicki 2012]; 0.224 mM for methyl[(methylamino)methyl]phosphinic acid (pH 7.0, 37°C) [Berlicki 2012]; 0.24 mM for (aminomethyl)phosphonic acid (pH 7.0, 37°C) [Berlicki 2012]; 0.295 mM for [(acetylamino)methyl]methylphosphinic acid (pH 7.0, 37°C) [Berlicki 2012]; 0.571 mM for [(benzylamino)methyl]methylphosphinic acid (pH 7.0, 37°C) [Berlicki 2012]; 0.00009 mM for (E)-1-(3-nitrobenzylidene)thiosemicarbazide (pH 8.2, 37°C) [Aslam 2011]; 0.000122 mM for (E)-1-(4-(N,N-dimethylamino)benzylidene)thiosemicarbazide (pH 8.2, 37°C) [Aslam 2011]; 0.000127 mM for (E)-1-(3-methoxybenzylidene)thiosemicarbazide (pH 8.2, 37°C) [Aslam 2011]; 0.000127 mM for (E)-2-(2,3-dihydroxybenzylidene)hydrazinecarbothioamide (pH 8.2, 37°C) [Aslam 2011]; 0.000134 mM for (E)-2-(4-hydroxy-3,5-dimethoxybenzylidene)hydrazinecarbothioamide (pH 8.2, 37°C) [Aslam 2011]; 0.000152 mM for (E)-2-(2-(benzyloxy)benzylidene)hydrazinecarbothioamide (pH 8.2, 37°C) [Aslam 2011]; 0.00017 mM for (E)-1-(2-chlorobenzylidene)thiosemicarbazide (pH 8.2, 37°C) [Aslam 2011]; 0.000191 mM for (E)-2-(3-(benzyloxy)-4-methoxybenzylidene)hydrazinecarbothioamide (pH 8.2, 37°C) [Aslam 2011]; 0.000391 mM for (E)-2-(4-hydroxybenzylidene)hydrazinecarbothioamide (pH 8.2, 37°C) [Aslam 2011]; 0.000398 mM for (E)-1-(4-chlorobenzylidene)thiosemicarbazide (pH 8.2, 37°C) [Aslam 2011]; 0.000407 mM for (E)-1-((E)-3-phenylallylidene)thiosemicarbazide (pH 8.2, 37°C) [Aslam 2011]; 0.00043 mM for (E)-2-((E)-but-2-enylidene)hydrazinecarbothioamide (pH 8.2, 37°C) [Aslam 2011]; 0.000497 mM for (E)-1-(4-nitrobenzylidene)thiosemicarbazide (pH 8.2, 37°C) [Aslam 2011]; 0.000625 mM for (E)-1-(3-chlorobenzylidene)thiosemicarbazide (pH 8.2, 37°C) [Aslam 2011]
Ki in Canavalia ensiformis: 0.00067 mM for (E)-1-(3-bromobenzylidene)thiosemicarbazide (pH 8.2, 37°C) [Aslam 2011]; 0.00077 mM for (E)-1-(4-bromobenzylidene)thiosemicarbazide (pH 8.2, 37°C) [Aslam 2011]; 0.000807 mM for (E)-1-(4-methoxybenzylidene)thiosemicarbazide (pH 8.2, 37°C) [Aslam 2011]; 0.00091 mM for (E)-1-(3,4,5-trimethoxybenzylidene)thiosemicarbazide (pH 8.2, 37°C) [Aslam 2011]; 0.0196 mM for Thiourea (pH 8.2, 37°C) [Aslam 2011]; inhibition kinetics analysis [Lodhi 2014, Khan 2014b]; 0.015 mM for 4-hydroxy-3-[(4-hydroxy-2-oxo-4a,8a-dihydro-2H-chromen-3-yl)methyl]-2H-chromen-2-one (pH 6.8, 30°C) [Lodhi 2014]; 0.0193 mM for 4-hydroxy-3-[(4-hydroxy-2-oxo-4a,8a-dihydro-2H-chromen-3-yl)(3-methoxyphenyl)methyl]-2H-chromen-2-one (pH 6.8, 30°C) [Lodhi 2014]; 0.0215 mM for 4-hydroxy-3-[(2E)-1-(4-hydroxy-2-oxo-4a,8a-dihydro-2H-chromen-3-yl)-3-phenylprop-2-en-1-yl]-2H-chromen-2-one (pH 6.8, 30°C) [Lodhi 2014]; 0.0533 mM for 4-hydroxy-3-[(4-hydroxy-2-oxo-4a,8a-dihydro-2H-chromen-3-yl)(1H-pyrrol-3-yl)methyl]-2H-chromen-2-one (pH 6.8, 30°C) [Lodhi 2014]; 0.0594 mM for 4-hydroxy-3-[1-(4-hydroxy-2-oxo-4a,8a-dihydro-2H-chromen-3-yl)ethyl]-2H-chromen-2-one (pH 6.8, 30°C) [Lodhi 2014]; 0.0629 mM for 4-hydroxy-3-[(4-hydroxy-2-oxo-4a,8a-dihydro-2H-chromen-3-yl)(1H-indol-3-yl)methyl]-2H-chromen-2-one (pH 6.8, 30°C) [Lodhi 2014]; 0.0659 mM for 4-hydroxy-3-[(2E)-1-(4-hydroxy-2-oxo-4a,8a-dihydro-2H-chromen-3-yl)but-2-en-1-yl]-2H-chromen-2-one (pH 6.8, 30°C) [Lodhi 2014]; 0.068 mM for 4-hydroxy-3-[(4-hydroxy-2-oxo-4a,8a-dihydro-2H-chromen-3-yl)(1H-indol-3-yl)methyl]-2H-chromen-2-one (pH 6.8, 30°C) [Lodhi 2014]; 0.071 mM for 4-hydroxy-3-[(4-hydroxy-2-oxo-4a,8a-dihydro-2H-chromen-3-yl)(pyridin-4-yl)methyl]-2H-chromen-2-one (pH 6.8, 30°C) [Lodhi 2014]; 0.075 mM for 4-hydroxy-3-[1-(4-hydroxy-2-oxo-4a,8a-dihydro-2H-chromen-3-yl)pentyl]-2H-chromen-2-one (pH 6.8, 30°C) [Lodhi 2014]; 0.0086 mM for 1-phenyl-3-(pyridin-3-yl)thiourea (pH 6.8, 30°C) [Khan 2014b]; 0.0117 mM for 1-(3-chlorophenyl)-3-(3,4-dichlorophenyl)thiourea (pH 6.8, 30°C) [Khan 2014b]; 0.0121 mM for 1-(3-chlorophenyl)-3-(p-tolyl)thiourea (pH 6.8, 30°C) [Khan 2014b]; 0.0156 mM for 1-(3-bromophenyl)-3-phenylthiourea (pH 6.8, 30°C) [Khan 2014b]; 0.0157 mM for 1-(3-chlorophenyl)-3-(m-tolyl)thiourea (pH 6.8, 30°C) [Khan 2014b]; 0.0168 mM for 1-(3-chlorophenyl)-3-(4-fluorophenyl)thiourea (pH 6.8, 30°C) [Khan 2014b]; 0.0181 mM for 1,3-bis(3-chlorophenyl)thiourea (pH 6.8, 30°C) [Khan 2014b]; 0.0181 mM for 1-(3-chlorophenyl)-3-(4-chlorophenyl)thiourea (pH 6.8, 30°C) [Khan 2014b]
Ki in Canavalia ensiformis: 0.0185 mM for 1-(5-chloro-2-methylphenyl)-3-(3-chlorophenyl)thiourea (pH 6.8, 30°C) [Khan 2014b]; 0.0193 mM for 1-(3-chlorophenyl)-3-(2,5-dimethylphenyl)thiourea (pH 6.8, 30°C) [Khan 2014b]; inhibition kinetics, modeling, overview [Du 2012]; 0.18 mM for Boric acid (pH 7.4, 25°C) [Du 2012]; 0.0000000012 mM for N-[(2,3-dichlorophenyl)carbamothioyl]-2-[4-(2-methylpropyl)phenyl]propanamide (pH 8.2, 37°C, competitive inhibition, irreversible) [Abdul Fattah 2018]; 0.0000000025 mM for 2-[4-(2-methylpropyl)phenyl]-N-[(3-nitrophenyl)carbamothioyl]propanamide (pH 8.2, 37°C, mixed-type inhibition) [Abdul Fattah 2018]; 0.000000003 mM for 2-[4-(2-methylpropyl)phenyl]-N-[(2,4,6-trimethylphenyl)carbamothioyl]propanamide (pH 8.2, 37°C, mixed-type inhibition) [Abdul Fattah 2018]
IC50 in Canavalia ensiformis: 0.093 mM for 5-[3-(5-thioxo-4,5-dihydro-1,3,4-oxadiazol-2-yl)propyl]-1,3,4-oxadiazole-2(3H)-thione (pH 8.2, IC50: 0.093 mM) [Amtul 2004]; 0.095 mM for 5-[(5-thioxo-4,5-dihydro-1,3,4-oxadiazol-2-yl)methyl]-1,3,4-oxadiazole-2(3H)-thione (pH 8.2, IC50: 0.095 mM) [Amtul 2004]; 0.095 mM for 5-[(5-thioxo-4,5-dihydro-1,3,4-thiadiazol-2-yl)methyl]-1,3,4-thiadiazole-2(3H)-thione (pH 8.2, IC50: 0.095 mM) [Amtul 2004]; 0.124 mM for 5-cyclohexyl-1,3,4-oxadiazole-2(3H)-thione (pH 8.2, IC50: 0.124 mM) [Amtul 2004]; 0.124 mM for 5-pyridin-4-yl-1,3,4-thiadiazole-2(3H)-thione (pH 8.2, IC50: 0.124 mM) [Amtul 2004]; 0.133 mM for 2,2'-bi-1,3,4-oxadiazole-5,5'(4H,4'H)-dithione (pH 8.2, IC50: 0.133 mM) [Amtul 2004]; 0.163 mM for 4-amino-5-pyridin-4-yl-2,4-dihydro-3H-1,2,4-triazole-3-thione (pH 8.2, IC50: 0.163 mM) [Amtul 2004]; 0.2 mM for 5-pyridin-4-yl-1,3,4-oxadiazole-2(3H)-thione (pH 8.2, IC50: above 0.2 mM) [Amtul 2004]; 0.214 mM for 5-(1-naphthyl)-1,3,4-oxadiazole-2(3H)-thione (pH 8.2, IC50: 0.214 mM) [Amtul 2004]; 0.234 mM for 4-(4-benzoyl-5-thioxo-4,5-dihydro-1,3,4-thiadiazol-2-yl)phenyl benzoate (pH 8.2, IC50: 0.234 mM) [Amtul 2004]; 0.244 mM for 5-[4-(tert-butyl-dimethyl-silanyloxy)-phenyl]-3H-[1,3,4]oxadiazole-2-thione (pH 8.2, IC50: 0.244 mM) [Amtul 2004]; 0.29 mM for 5-phenyl-1,3,4-thiadiazole-2(3H)-thione (pH 8.2, IC50: 0.29 mM) [Amtul 2004]; 0.41 mM for 5-[4-(benzyloxy)phenyl]-1,3,4-oxadiazole-2(3H)-thione (pH 8.2, IC50: 0.41 mM) [Amtul 2004]; 0.95 mM for 5-benzhydryl-1,3,4-oxadiazole-2(3H)-thione (pH 8.2, IC50: 0.95 mM) [Amtul 2004]; 0.005 mM for Acetohydroxamic acid (IC50: 0.005 mM) [Tanaka 2004]; 0.1 mM for Hydroxyurea (IC50: 0.1 mM) [Tanaka 2004]; 0.18 mM for 2,2'-thenoin (IC50: 0.18 mM) [Tanaka 2004]; 0.36 mM for furoin (IC50: 0.36 mM) [Tanaka 2004]; 0.47 mM for 2-hydroxy-1-phenylethanone (IC50: 0.47 mM) [Tanaka 2004]; 2.9 mM for acetol (IC50: 2.9 mM) [Tanaka 2004]; 0.021 mM for Thiourea [Ayaz 2006, Khan 2004]; 0.0263 mM for 7-hydroxy-2,2'-dioxo-2H,2'H-6,8'-bichromen-7'-yl alpha-L-mannopyranoside [Ayaz 2006]; 0.02939 mM for 7'-hydroxy-2,2'-dioxo-3'-[(2-oxo-2H-chromen-7-yl)oxy]-2H,2'H-8,8'-bichromen-7-yl alpha-D-glucopyranoside [Ayaz 2006]; 0.0316 mM for 8-hydroxy-3-[(6-hydroxy-2-oxo-2H-chromen-7-yl)oxy]-2-oxo-2H-chromen-7-yl beta-D-glucopyranoside [Ayaz 2006]; 0.04 mM for 7'-methoxy-2,2'-dioxo-3'-[(2-oxo-2H-chromen-7-yl)oxy]-2H,2'H-8,8'-bichromen-7-yl alpha-D-glucopyranoside [Ayaz 2006]; 0.06191 mM for 7-[(7-methoxy-2-oxo-2H-chromen-3-yl)oxy]-2-oxo-2H-chromen-6-yl alpha-D-glucopyranoside [Ayaz 2006]
IC50 in Canavalia ensiformis: 0.09367 mM for 7'-hydroxy-2,2'-dioxo-2H,2'H-6,8'-bichromen-7-yl alpha-L-mannopyranoside [Ayaz 2006]; 0.0051 mM for p-benzoquinone [Kot 2006b]; 0.01501 mM for 3,3'-methylenebis-(4-hydroxycoumarin) [Khan 2004]; 0.03503 mM for 3,3'-(2-pyridyl-methylene)-bis-(4-hydroxycoumarin) [Khan 2004]; 0.04292 mM for 3,3'-(crotonalidene)-bis-(4-hydroxycoumarin) [Khan 2004]; 0.04609 mM for 3,3'-(2-pyrolidene)-bis-(4-hydroxycoumarin) [Khan 2004]; 0.04841 mM for 3,3'-(3-indolidene)-bis-(4-hydroxycoumarin) [Khan 2004]; 0.05218 mM for 3,3'-(2-phenylpropylidene)-bis-(4-hydroxycoumarin) [Khan 2004]; 0.0553 mM for 3,3'-(4-methoxybenzylidene)-bis-(4-hydroxycoumarin) [Khan 2004]; 0.05906 mM for 3,3'-(3-cinnamylidene)-bis-(4-hydroxycoumarin) [Khan 2004]; 0.05978 mM for 3,3'-(3-methoxybenzylidene)-bis-(4-hydroxycoumarin) [Khan 2004]; 0.0613 mM for 3,3'-ethylidenebis-(4-hydroxycoumarin) [Khan 2004]; 0.06501 mM for 3,3'-(4-nitrobenzylidene)-bis-(4-hydroxycoumarin) [Khan 2004]; 0.06639 mM for 3,3'-n-butylidene-bis(4-hydroxycoumarin) [Khan 2004]; 0.06728 mM for 3,3'-(dihydrocinnamylidene)-bis-(4-hydroxycoumarin) [Khan 2004]; 0.07191 mM for 3,3'-(3-hydroxybenzylidene)-bis-(4-hydroxycoumarin) [Khan 2004]; 0.07293 mM for 3,3'-(3-chlorobenzylidene)-bis-(4-hydroxycoumarin) [Khan 2004]; 0.07368 mM for 3,3'-(4-hydroxybenzylidene)-bis-(4-hydroxycoumarin) [Khan 2004]; 0.07385 mM for 3,3'-(2-bromobenzylidene)-bis-(4-hydroxycoumarin) [Khan 2004]; 0.08181 mM for 3,3'-(2-methoxybenzylidene)-bis-(4-hydroxycoumarin) [Khan 2004]; 0.08453 mM for 3,3'-(2-chlorobenzylidene)-bis-(4-hydroxycoumarin) [Khan 2004]; 0.08474 mM for 3,3'-n-pentylidene-bis(4-hydroxycoumarin) [Khan 2004]; 0.08632 mM for 3,3'-n-hexylidene-bis(4-hydroxycoumarin) [Khan 2004]; for 3,3'-[(3-ethoxy-4-hydroxyphenyl)methanediyl]bis(4-hydroxy-2H-chromen-2-one) (pIC50: 4.04) [Zaheer-ul-Haq 2008]; for 3,3'-hexane-1,1-diylbis(4-hydroxy-2H-chromen-2-one) (pIC50: 4.06) [Zaheer-ul-Haq 2008]; for 3,3'-(naphthalen-1-ylmethanediyl)bis(4-hydroxy-2H-chromen-2-one) (pIC50: 4.07) [Zaheer-ul-Haq 2008]; for 3,3'-[(2-chlorophenyl)methanediyl]bis(4-hydroxy-2H-chromen-2-one) (pIC50: 4.07) [Zaheer-ul-Haq 2008]; for 3,3'-[[4-(1-methylethyl)phenyl]methanediyl]bis(4-hydroxy-2H-chromen-2-one) (pIC50: 4.08) [Zaheer-ul-Haq 2008]; for 3,3'-[(2-methoxyphenyl)methanediyl]bis(4-hydroxy-2H-chromen-2-one) (pIC50: 4.08) [Zaheer-ul-Haq 2008]; for 3,3'-[(3,4,5-trimethoxyphenyl)methanediyl]bis(4-hydroxy-2H-chromen-2-one) (pIC50: 4.08) [Zaheer-ul-Haq 2008]
IC50 in Canavalia ensiformis: for 3,3'-[[4-(dimethylamino)phenyl]methanediyl]bis(4-hydroxy-2H-chromen-2-one) (pIC50: 4.09) [Zaheer-ul-Haq 2008]; for 3,3'-[(3-nitrophenyl)methanediyl]bis(4-hydroxy-2H-chromen-2-one) (pIC50: 4.09) [Zaheer-ul-Haq 2008]; for 3,3'-[(3,4-dimethoxyphenyl)methanediyl]bis(4-hydroxy-2H-chromen-2-one) (pIC50: 4.10) [Zaheer-ul-Haq 2008]; for 3,3'-[(3-aminophenyl)methanediyl]bis(4-hydroxy-2H-chromen-2-one) (pIC50: 4.12) [Zaheer-ul-Haq 2008]; for 3,3'-[(4-hydroxyphenyl)methanediyl]bis(4-hydroxy-2H-chromen-2-one) (pIC50: 4.13) [Zaheer-ul-Haq 2008]; for 3,3'-[(2-bromophenyl)methanediyl]bis(4-hydroxy-2H-chromen-2-one) (pIC50: 4.13) [Zaheer-ul-Haq 2008]; for 3,3'-[(3-chlorophenyl)methanediyl]bis(4-hydroxy-2H-chromen-2-one) (pIC50: 4.13) [Zaheer-ul-Haq 2008]; for 3,3'-[(3-hydroxyphenyl)methanediyl]bis(4-hydroxy-2H-chromen-2-one) (pIC50: 4.14) [Zaheer-ul-Haq 2008]; for 3,3'-[(4-nitrophenyl)methanediyl]bis(4-hydroxy-2H-chromen-2-one) (pIC50: 4.15) [Zaheer-ul-Haq 2008]; for 3,3'-butane-1,1-diylbis(4-hydroxy-2H-chromen-2-one) (pIC50: 4.17) [Zaheer-ul-Haq 2008]; for 3,3'-(3-phenylpropane-1,1-diyl)bis(4-hydroxy-2H-chromen-2-one) (pIC50: 4.17) [Zaheer-ul-Haq 2008]; for 3,3'-pentane-1,1-diylbis(4-hydroxy-2H-chromen-2-one) (pIC50: 4.19) [Zaheer-ul-Haq 2008]; for 3,3'-ethane-1,1-diylbis(4-hydroxy-2H-chromen-2-one) (pIC50: 4.20) [Zaheer-ul-Haq 2008]; for 3,3'-(1H-indol-3-ylmethanediyl)bis(4-hydroxy-2H-chromen-2-one) (pIC50: 4.21) [Zaheer-ul-Haq 2008]; for 3,3'-[(4-methoxyphenyl)methanediyl]bis(4-hydroxy-2H-chromen-2-one) (pIC50: 4.22) [Zaheer-ul-Haq 2008]; for 3,3'-[(1E)-1-phenylprop-1-ene-3,3-diyl]bis(4-hydroxy-2H-chromen-2-one) (pIC50: 4.22) [Zaheer-ul-Haq 2008]; for 3,3'-(pyridin-4-ylmethanediyl)bis(4-hydroxy-2H-chromen-2-one) (pIC50: 4.23) [Zaheer-ul-Haq 2008]; for 3,3'-[(3-methoxyphenyl)methanediyl]bis(4-hydroxy-2H-chromen-2-one) (pIC50: 4.25) [Zaheer-ul-Haq 2008]; for 3,3'-(2-phenylpropane-1,1-diyl)bis(4-hydroxy-2H-chromen-2-one) (pIC50: 4.28) [Zaheer-ul-Haq 2008]; for 3,3'-(1H-pyrrol-2-ylmethanediyl)bis(4-hydroxy-2H-chromen-2-one) (pIC50: 4.33) [Zaheer-ul-Haq 2008]; for 3,3'-(2E)-but-2-ene-1,1-diylbis(4-hydroxy-2H-chromen-2-one) (pIC50: 4.36) [Zaheer-ul-Haq 2008]; for 3,3'-(pyridin-3-ylmethanediyl)bis(4-hydroxy-2H-chromen-2-one) (pIC50: 4.45) [Zaheer-ul-Haq 2008]; for 3,3'-methanediylbis(4-hydroxy-2H-chromen-2-one) (pIC50: 4.82) [Zaheer-ul-Haq 2008]; 0.000002 mM for N-1,3-benzothiazol-2-ylphosphoric triamide [Font 2008]; 0.000003 mM for phenylphosphorodiamidate [Font 2008]

References:
[Amtul 2004] Amtul, Z.; Rasheed, M.; Choudhary, M.I.; Rosanna, S.; Khan, K.M.; Atta Ur, R. Kinetics of novel competitive inhibitors of urease enzymes by a focused library of oxadiazoles/thiadiazoles and triazoles (2004), Biochem. Biophys. Res. Commun., 319, 1053-1063.
[Tanaka 2004] Tanaka, T.; Kawase, M.; Tani, S. alpha-Hydroxyketones as inhibitors of urease (2004), Bioorg. Med. Chem., 12, 501-505.
[Sivapriya 2007] Sivapriya, K.; Suguna, P.; Banerjee, A.; Saravanan, V.; Rao, D.N.; Chandrasekaran, S. Facile one-pot synthesis of thio and selenourea derivatives: a new class of potent urease inhibitors (2007), Bioorg. Med. Chem. Lett., 17, 6387-6391.
[Ayaz 2006] Ayaz, M.; Lodhi, M.A.; Riaz, M.; Ul-haq, A.; Malik, A.; Choudhary, M.I. Novel urease inhibitors from Daphne oleoids (2006), J. Enzyme Inhib. Med. Chem., 21, 527-529.
[Kot 2006a] Kot, M.; Zaborska, W. Inhibition of jack bean urease by tetrachloro-o-benzoquinone and tetrachloro-p-benzoquinone (2006), J. Enzyme Inhib. Med. Chem., 21, 537-542.
[Kot 2006b] Kot, M. Inhibition of jack bean urease by p-benzoquinone: elucidation of the role of thiols and reversibility of the process (2006), J. Enzyme Inhib. Med. Chem., 21, 697-701.
[Khan 2004] Khan, K.M.; Iqbal, S.; Lodhi, M.A.; Maharvi, G.M.; Ullah, Z.; Choudhary, M.I.; Rahman, A.U.; Perveen, S. Biscoumarin: new class of urease inhibitors; economical synthesis and activity (2004), Bioorg. Med. Chem., 15, 1963-1968.
[Zaheer-ul-Haq 2008] Zaheer-ul-Haq, K.; Lodhi, M.A.; Ahmad Nawaz, S.; Iqbal, S.; Mohammed Khan, K.; Rode, B.M.; Atta-ur-Rahman, B.M.; Choudhary, M.I. 3D-QSAR CoMFA studies on bis-coumarine analogues as urease inhibitors: a strategic design in anti-urease agents (2008), Bioorg. Med. Chem., 16, 3456-3461.
[Font 2008] Font, M.; Dominguez, M.J.; Sanmartin, C.; Palop, J.A.; San-Francisco, S.; Urrutia, O.; Houdusse, F.; Garcia-Mina, J.M. Structural characteristics of phosphoramide derivatives as urease inhibitors. Requirements for activity (2008), J. Agric. Food Chem., 56, 8451-8460.
[Kot 2008] Kot, M.; Bicz, A. Inactivation of jack bean urease by N-ethylmaleimide: pH dependence, reversibility and thiols influence (2008), J. Enzyme Inhib. Med. Chem., 23, 514-520.
[Akhtar 2010] Akhtar, T.; Hameed, S.; Khan, K.M.; Khan, A.; Choudhary, M.I. Design, synthesis, and urease inhibition studies of some 1,3,4-oxadiazoles and 1,2,4-triazoles derived from mandelic acid (2010), J. Enzyme Inhib. Med. Chem., 25, 572-576.
[Krajewska 2011] Krajewska, B.; Brindell, M. Urease activity and l-ascorbic acid (2011), J. Enzyme Inhib. Med. Chem., 26, 309-318.
[Khan 2010a] Khan, K.M.; Wadood, A.; Ali, M.; Zia-Ullah, M.; Ul-Haq, Z.; Lodhi, M.A.; Khan, M.; Perveen, S.; Choudhary, M.I. Identification of potent urease inhibitors via ligand- and structure-based virtual screening and in vitro assays (2010), J. Mol. Graph. Model., 28, 792-798.
[Mangaldas 2010] Mangaldas, K.; Rajput, Y.; Sharma, R. Urease immobilization on arylamine glass beads and its characterization (2010), J. Plant Biochem. Biotechnol., 19, 73-77.
[Berlicki 2012] Berlicki, L.; Bochno, M.; Grabowiecka, A.; Bialas, A.; Kosikowska, P.; Kafarski, P. N-Substituted aminomethanephosphonic and aminomethane-P-methylphosphinic acids as inhibitors of ureases (2012), Amino Acids, 42, 1937-1945.
[Khan 2010b] Khan, I.; Ali, S.; Hameed, S.; Rama, N.H.; Hussain, M.T.; Wadood, A.; Uddin, R.; Ul-Haq, Z.; Khan, A.; Ali, S.; Choudhary, M.I. Synthesis, antioxidant activities and urease inhibition of some new 1,2,4-triazole and 1,3,4-thiadiazole derivatives (2010), Eur. J. Med. Chem., 45, 5200-5207.
[Aslam 2011] Aslam, M.A.; Mahmood, S.U.; Shahid, M.; Saeed, A.; Iqbal, J. Synthesis, biological assay in vitro and molecular docking studies of new Schiff base derivatives as potential urease inhibitors (2011), Eur. J. Med. Chem., 46, 5473-5479.
[Lodhi 2014] Lodhi, M.A.; Shams, S.; Choudhary, M.I.; Lodhi, A.; Ul-Haq, Z.; Jalil, S.; Nawaz, S.A.; Khan, K.M.; Iqbal, S.; Rahman, A.U. Structural basis of binding and rationale for the potent urease inhibitory activity of biscoumarins (2014), BioMed Res. Int., 2014, 935039.
[Saeed 2014] Saeed, A.; Khan, M.S.; Rafique, H.; Shahid, M.; Iqbal, J. Design, synthesis, molecular docking studies and in vitro screening of ethyl 4-(3-benzoylthioureido) benzoates as urease inhibitors (2014), Bioorg. Chem., 52, 1-7.
[Khan 2014b] Khan, K.M.; Naz, F.; Taha, M.; Khan, A.; Perveen, S.; Choudhary, M.I.; Voelter, W. Synthesis and in vitro urease inhibitory activity of N,N'-disubstituted thioureas (2014), Eur. J. Med. Chem., 74, 314-323.
[Adsul 2013] Adsul, L.K.; Bandgar, B.P.; Chavan, H.V.; Jalde, S.S.; Dhakane, V.D.; Shirfule, A.L. Synthesis and biological evaluation of novel series of aminopyrimidine derivatives as urease inhibitors and antimicrobial agents (2013), J. Enzyme Inhib. Med. Chem., 28, 1316-1323.
[Du 2012] Du, N.; Sheng, L.; Xu, H.; Song, C.; Chen, S. Kinetics of competitive inhibition of jack bean urease by boric acid (2012), J. Mol. Catal. B, 82, 53-58.
[Rauf 2012] Rauf, A.; Liaqat, S.; Qureshi, A.; Yaqub, M.; Rehman, A.; Hassan, M.; Chohan, Z.; Nasim, F.; Hadda, T. Synthesis, characterization, and urease inhibition of 5-substituted-8-methyl-2H-pyrido[1,2-a]pyrimidine-2,4(3H)-diones (2012), Med. Chem. Res., 21, 60-74.
[Rehman 2019] Rehman, N.U.; Khan, A.; Al-Harrasi, A.; Khiat, M.; Hussain, H.; Wadood, A.; Riaz, M. Natural urease inhibitors from Aloe vera resin and Lycium shawii and their structural-activity relationship and molecular docking study (2019), Bioorg. Chem., 88, 102955 .
[Abdul Fattah 2018] Abdul Fattah, T.; Saeed, A.; Channar, P.A.; Ashraf, Z.; Abbas, Q.; Hassan, M.; Larik, F.A. Synthesis, enzyme inhibitory kinetics, and computational studies of novel 1-(2-(4-isobutylphenyl) propanoyl)-3-arylthioureas as Jack bean urease inhibitors (2018), Chem. Biol. Drug Des., 91, 434-447 .
[Mazzei 2017] Mazzei, L.; Cianci, M.; Musiani, F.; Lente, G.; Palombo, M.; Ciurli, S. Inactivation of urease by catechol kinetics and structure (2017), J. Inorg. Biochem., 166, 182-189 .
[Ponnuvel 2015] Ponnuvel, S.; Subramanian, B.; Ponnuraj, K. Conformational change results in loss of enzymatic activity of jack bean urease on its interaction with silver nanoparticle (2015), Protein J., 34, 329-337 .